MNXR113124: squalene mutase (cyclizing, dammara-20,24-diene-forming)

Reaction: squalene (MNXM1363956) = dammara-20,24-diene (MNXM5706)
Mass and charge balanced.
EC numbers: 5.4.99.37 (dammaradiene synthase)

The same reaction in each source database:
- KEGG R09712 (squalene mutase (cyclizing, dammara-20,24-diene-forming)): Squalene <=> Dammara-20,24-diene
- MetaCyc RXN-9895: squalene => dammara-20,24-dien
- Rhea 31023: squalene = dammara-20,24-diene
- ModelSEED rxn16558 (squalene mutase (cyclizing, dammara-20,24-diene-forming); R09712; dammaradiene synthase): Supraene = Dammara-20,24-diene
